(+)-alpha-santalene synthase [(2Z,6Z)-farnesyl diphosphate cyclizing]
Rhea reaction RHEA:30463

Enzyme classification: EC 4.2.3.50, (+)-alpha-santalene synthase [(2Z,6Z)-farnesyl diphosphate cyclizing]
Equation: (2Z,6Z)-farnesyl diphosphate = (+)-alpha-santalene + diphosphate
Participants:
- (2Z,6Z)-farnesyl diphosphate [2-cis,6-cis-farnesyl diphosphate(3−)]: CHEBI:60374; formula C15H25O7P2, charge -3; SMILES CC(C)=CCC/C(C)=C\CC/C(C)=C\COP(=O)([O-])OP(=O)([O-])[O-]
- (+)-alpha-santalene [(+)-α-santalene]: CHEBI:61677; formula C15H24, charge 0; SMILES CC(C)=CCC[C@]1(C)[C@H]2C[C@@H]3[C@H](C2)[C@@]31C
- diphosphate [diphosphate(3−)]: CHEBI:33019; formula HO7P2, charge -3; SMILES O=P([O-])([O-])OP(=O)([O-])O
Reaction SMILES (left to right): CC(C)=CCC/C(C)=C\CC/C(C)=C\COP(=O)([O-])OP(=O)([O-])[O-]>>[H][C@@]12C[C@@]3([H])[C@@]([H])(C1)[C@@]3(C)[C@]2(C)CCC=C(C)C.O=P([O-])([O-])OP(=O)([O-])O
Status: approved, chemically balanced.
Gene Ontology function: GO:0102062 alpha-santalene synthase activity
Cross-references: MetaCyc RXN-10567; KEGG R09608

Enzymes curated in Swiss-Prot (1 proteins, 1 organisms):
- Solanum habrochaites (Wild tomato) (Lycopersicon hirsutum): SBS, Santalene and bergamotene synthase, chloroplastic (B8XA41; experimental; PMID:19155349)

Literature: PMID:19155349
